AraR regulon
Bacillus subtilis subsp. subtilis str. 168, RegPrecise 3

Biological process: Arabinose utilization
Effector: Arabinose
Regulator family: GntR/Others
Regulator locus tag: BSU33970
Regulog: AraR - Bacillales
Regulator type: Transcription factor
Regulation mode: repressor
Size: 13 genes in 5 operons
Method: comparative genomics reconstruction; positions are relative to the first gene's start codon

Regulated operons:
- araE. Sites: AAATGTATACGGACAAATTT at -190 (score 5.3); ATATTTGTACGTACTAATTA at -109 (score 6); ATATAAGTACGTACAATTGA at -66 (score 5.5). Genes: araE (BSU33960): L-arabinose-proton symporter.
- abnA. Site: TTTTTTGTCTGTACAAATTA at -159 (score 5.2). Genes: abnA (BSU28810): Arabinan endo-1,5-alpha-L-arabinosidase (EC 3.2.1.99).
- araR. Sites: TCAATTGTACGTACTTATAT at -91 (score 5.5); TAATTAGTACGTACAAATAT at -48 (score 6). Genes: araR (BSU33970): Transcriptional repressor of arabinoside utilization, GntR family.
- araA-araB-araD-araL-egsA-araN-araP-araQ-abfA. Site: AAAATTGTTCGTACAAATAT at -103 (score 5.9). Genes: araA (BSU28800): L-arabinose isomerase (EC 5.3.1.4); araB (BSU28790): Ribulokinase (EC 2.7.1.16); araD (BSU28780): L-ribulose-5-phosphate 4-epimerase (EC 5.1.3.4); araL (BSU28770): L-arabinose utilization protein; egsA (BSU28760): Glycerol-1-phosphate dehydrogenase [NAD(P)] (EC 1.1.1.261); araN (BSU28750): Alpha-arabinosides ABC transport system, substrate-binding protein; araP (BSU28740): Alpha-arabinosides ABC transport system, permease protein 1; araQ (BSU28730): Alpha-arabinosides ABC transport system, permease protein 2; abfA (BSU28720): Alpha-N-arabinofuranosidase (EC 3.2.1.55).
- xsa. Site: AAATACATACGTACAAATAT at -173 (score 5.5). Genes: xsa (BSU28510): Alpha-N-arabinofuranosidase 2 (EC 3.2.1.55).
